# CHRISTIANSON_ANAC102_DN

Organism: Arabidopsis thaliana
Source: PlantGSEA

Down-regulated in ANAC102 overexpressing lines (Table S1 PubmedID:19176720)

Low-oxygen stress imposed by field waterlogging is a serious impediment to plant germination and growth. Plants respond to waterlogging with a complex set of physiological responses regulated at the transcriptional, cellular, and tissue levels. The Arabidopsis (Arabidopsis thaliana) NAC domain-containing gene ANAC102 was shown to be induced under 0.1% oxygen within 30 min in both roots and shoots as well as in 0.1% oxygen-treated germinating seeds. Overexpression of ANAC102 altered the expression of a number of genes, including many previously identified as being low-oxygen responsive. Decreasing ANAC102 expression had no effect on global gene transcription in plants but did alter expression patterns in low-oxygen-stressed seeds. Increasing or decreasing the expression of ANAC102 did not affect adult plant survival of low-oxygen stress. Decreased ANAC102 expression significantly decreased germination efficiency following a 0.1% oxygen treatment, but increased expression had no effect on germination. This protective role during germination appeared to be specific to low-oxygen stress, implicating ANAC102 as an important regulator of seed germination under flooding.

Genes (97):
- WRKY18 (WRKY DNA-binding protein 18)
- AT2G26440 (Plant invertase/pectin methylesterase inhibitor superfamily)
- PR1 (pathogenesis-related protein 1)
- ChiC (Glycosyl hydrolase family protein with chitinase insertion domain-containing protein)
- FAH1
- F3H (flavanone 3-hydroxylase)
- SIB1 (sigma factor binding protein 1)
- PNP-A (plant natriuretic peptide A)
- AT3G09490 (Tetratricopeptide repeat (TPR)-like superfamily protein)
- GolS1 (galactinol synthase 1)
- AT4G14060 (Polyketide cyclase/dehydrase and lipid transport superfamily protein)
- AT1G78450 (SOUL heme-binding family protein)
- AGL38 (AGAMOUS-like 38)
- BBX16 (B-box type zinc finger protein with CCT domain-containing protein)
- ERF2 (ethylene responsive element binding factor 2)
- AT5G55450 (Bifunctional inhibitor/lipid-transfer protein/seed storage 2S albumin superfamily protein)
- AT1G75180 (Erythronate-4-phosphate dehydrogenase family protein)
- UGT73D1 (UDP-glucosyl transferase 73D1)
- GH3.3 (Auxin-responsive GH3 family protein)
- UGT72E1 (UDP-glucosyl transferase 72E1)
- SP1L5 (SPIRAL1-like5)
- SIB2 (VQ motif-containing protein)
- GSTF3 (glutathione S-transferase F3)
- CRK14 (cysteine-rich RECEPTOR-like kinase)
- GH3.4 (Auxin-responsive GH3 family protein)
- AT4G27300 (S-locus lectin protein kinase family protein)
- AT4G19430 (uncharacterized protein)
- PR-1-LIKE (pathogenesis-related protein-1-like protein)
- AT5G44580 (uncharacterized protein)
- SP1L2 (SPIRAL1-like2)
- GolS2 (galactinol synthase 2)
- MLP328 (MLP-like protein 328)
- PCR2 (PLANT CADMIUM RESISTANCE 2)
- A/N-InvD (Plant neutral invertase family protein)
- MIPS2 (myo-inositol-1-phosphate synthase 2)
- AT5G44570 (uncharacterized protein)
- ESM1 (GDSL-like lipase/acylhydrolase superfamily protein)
- AT5G48490 (Bifunctional inhibitor/lipid-transfer protein/seed storage 2S albumin superfamily protein)
- VSP2 (vegetative storage protein 2)
- LURP1 (LURP-one-like protein (DUF567))
- GDPD6 (PLC-like phosphodiesterases superfamily protein)
- CRK2 (cysteine-rich RLK (RECEPTOR-like protein kinase) 2)
- AT4G10500 (2-oxoglutarate (2OG) and Fe(II)-dependent oxygenase superfamily protein)
- AT1G13470 (hypothetical protein (DUF1262))
- BXL2 (beta-xylosidase 2)
- AT1G34750 (Protein phosphatase 2C family protein)
- GLP9 (germin-like protein 9)
- COBL5 (COBRA-like protein 5 precursor)
- AT1G73480 (alpha/beta-Hydrolases superfamily protein)
- UPS2 (ureide permease 2)
- IREG2 (iron regulated 2)
- PBP1 (pinoid-binding protein 1)
- cwINV6 (6-&1-fructan exohydrolase)
- HWI1 (Receptor-like protein kinase-related family protein)
- LHT1 (lysine histidine transporter 1)
- MKK9 (MAP kinase kinase 9)
- AT4G33720 (CAP (Cysteine-rich secretory proteins, Antigen 5, and Pathogenesis-related 1 protein) superfamily protein)
- RAV2 (uncharacterized protein)
- TCH3 (Calcium-binding EF hand family protein)
- AR781 (AR781, pheromone receptor-like protein (DUF1645))
- DMR6 (2-oxoglutarate (2OG) and Fe(II)-dependent oxygenase superfamily protein)
- AT3G26470 (Powdery mildew resistance protein, RPW8 domain-containing protein)
- MTPA2 (metal tolerance protein A2)
- AT3G54040 (PAR1 protein)
- AT5G07580 (ethylene-responsive transcription factor)
- AT1G23840 (uncharacterized protein)
- AT1G14230 (GDA1/CD39 nucleoside phosphatase family protein)
- EXO70B2 (exocyst subunit exo70 family protein B2)
- AT1G56120 (Leucine-rich repeat transmembrane protein kinase)
- AT1G23850 (uncharacterized protein)
- GSTF14 (glutathione S-transferase (class phi) 14)
- CLV1 (Leucine-rich receptor-like protein kinase family protein)
- bHLH39 (basic helix-loop-helix (bHLH) DNA-binding superfamily protein)
- AT1G01390 (UDP-Glycosyltransferase superfamily protein)
- AT1G17430 (alpha/beta-Hydrolases superfamily protein)
- AT5G59680 (Leucine-rich repeat protein kinase family protein)
- PR4 (pathogenesis-related 4)
- BEE3 (BR enhanced expression 3)
- DR4 (drought-repressed 4)
- AT5G03350 (Legume lectin family protein)
- AT4G38550 (phospholipase-like protein (PEARLI 4) family protein)
- BG3 (beta-1,3-glucanase 3)
- AT2G43590 (Chitinase family protein)
- EPR1 (Homeodomain-like superfamily protein)
- AT2G19970 (CAP (Cysteine-rich secretory proteins, Antigen 5, and Pathogenesis-related 1 protein) superfamily protein)
- AT1G07170 (PHF5-like protein)
- AT5G54630 (zinc finger protein-like protein)
- LHCB2.3 (photosystem II light harvesting complex protein 2.3)
- CRK24 (cysteine-rich RLK (RECEPTOR-like protein kinase) 24)
- PLA2A (phospholipase A 2A)
- GRF11 (general regulatory factor 11)
- MLO3 (Seven transmembrane MLO family protein)
- AT1G78110 (nucleolar GTP-binding protein)
- AT4G19370 (chitin synthase, putative (DUF1218))
- CDEF1 (GDSL-like Lipase/Acylhydrolase superfamily protein)
- PORA (protochlorophyllide oxidoreductase A)
- SD1-13 (S-domain-1 13)

Authors: Liming Lai and Xijin Ge
Collection: Literature
